A logical model


Species
- Nodal_In: levels 0-3; fixed. Nodal now has 2 levels in order to better represent the decreasing in this morphogen between the Ventral zone (where it is produced) and the Ciliary/Dorsal zones (where it difuses). See Nodal (output)
- Lefty_In: levels 0-1; fixed. Lefty represses Nodal when it is present at low level of expression (in the ciliary region in WT). At high dose of Nodal (Nodal:2 in ventral region after specification), lefty cannot repress it. See Lefty (output)
- Panda_In: levels 0-1; fixed. In the early stage, Panda constrains Nodal expression. In a Panda KO, Nodal is expressed everywhere in the early stage. Haillot E, Molina MD, Lapraz F, Lepage T (2015) The Maternal Maverick/GDF15-like TGF-β Ligand Panda Directs Dorsal-Ventral Axis Formation by Restricting Nodal Expression in the Sea Urchin Embryo. PLOS Biology 13(9): e1002247. https://doi.org/10.1371/journal.pbio.1002247
- Bmp2_4_In: levels 0-2; fixed. See bmp2-4 (output)
- Chordin_In: levels 0-2; fixed. See chordin (output)
- Tolloid_In: levels 0-1; fixed. Tolloid (BMP1). Protease. Activity required at the dorsal area, but expressed ubiquitously at an early stage. Degrades Chordin which inhibits Alk1/2/3/6 signalling. Represented by a direct positive activation by tolloid onto ALK1/2/3/6, but remember that it acts on Chordin. Lapraz F, Besnardeau L, Lepage T (2009) Patterning of the Dorsal-Ventral Axis in Echinoderms: Insights into the Evolution of the BMP-Chordin Signaling Network. PLOS Biology 7(11): e1000248. https://doi.org/10.1371/journal.pbio.1000248
- Admp1_In: levels 0-1; fixed. See admp1 (output)
- Admp2_In: levels 0-1; fixed. ADMP2 is produced by admp2 is not an input, allowing for simulations where it starts with being present (value 1) and then slowly fades away (tends to 0).
- Wnt_In: levels 0-1; fixed. Wnt is active in the vegetative pole. It induces Admp2 expression through the Frizzled receptor(s).
- Alk4_5_7: levels 0-2. ALK= Activin-like Kinases. Type I receptor of Nodal ligand. Have a serine-threonine kinase activity to activate Smad2-3. ALK function (active/inactive) depends on which from Lefty or Nodal gets the upper hand. WT suppose Lefty > Nodal. Massagué, J., and Chen, Y.-G. (2000). Controlling TGF-β signaling. Genes & Development 14, 627–644. #Alk takes a level 1 for expression in WT condition, but can reach a higher level of expression in case of an injection of Nodal #(simulated by overexpression). In this case, Alk is activated regardless of the presence of Lefty nor Panda.
- Smad2_3_4: levels 0-2. SMAD=combination of two homologous proteins SMA+MAD. Intracellular component that transduce Nodal signalling into the nucleus by being phosphorylated by active Alk receptors. May require several Smad, Co-Smad and Co-factors. Receptor substrate. Transcriptional regulator. Competes for Smad4 with Smad1/5/8. Massagué, J., and Chen, Y.-G. (2000). Controlling TGF-β signaling. Genes & Development 14, 627–644. #Smad is activated at level 1 in WT, but can reach a level 2 if the upstream cascade is overexpressed.
- Nodal: levels 0-2. Member of the TGF-beta family. Governs the specification of the Ventral region and activate the expression of the signalling cascade for the Dorsal region (repressed locally but also exported in the Dorsal region). Molina, M.D., de Crozé, N., Haillot, E., and Lepage, T. (2013). Nodal: Master And Commander Of The Dorsal-Ventral And Left-Right Axes In The Sea Urchin Embryo. Curr. Opin. Genet. Dev. 23, 445–453.
- Bmp2_4: levels 0-2. Member of the TGF-Beta family. Paracrine factor. Highly diffusible. Ligand. Gilbert, S.F. (2014). Developmental biology (Sunderland, MA, USA: Sinauer Associates, Inc., Publishers). # Bmp2-4 can takes four different levels in the input : # 0 if inactive # 1 if active at low level (requires admp1 to trigger Alk1_2_3_6) # 2 if active at high level (can trigger Alk1_2_3_6 without the help of admp1) # 3 if extremely activated (by injection of mRNA for example)
- Lefty: levels 0-1. Member of the TGFbeta family. Diffusible (faster than Nodal). Long range Nodal antagonist. Competitive binding to the receptors ActRIIA and ActRIIB. Monomeric. Feedback inhibitor of Nodal signalling. Reaction-diffusion mechanism. Saijoh, Y., Adachi, H., Sakuma, R., Yeo, C.-Y., Yashiro, K., Watanabe, M., Hashiguchi, H., Mochida, K., Ohishi, S., Kawabata, M., et al. (2000). Left–Right Asymmetric Expression of lefty2 and nodal Is Induced by a Signaling Pathway that Includes the Transcription Factor FAST2. Molecular Cell 5, 35–47. Sakuma, R., Ohnishi Yi, Y., Meno, C., Fujii, H., Juan, H., Takeuchi
- Chordin: levels 0-1. Paracrine factor. Antagonist of BMP. In extracellular space, binds directly to BMP2-4 by cysteine rich modules to prevents its complexing with the receptors. Complexing can be cleaved by metalloprotease Tolloid (Bmp1), freeing Bmp2/4 from Chordin in the dorsal area. Larraín, J., Bachiller, D., Lu, B., Agius, E., Piccolo, S., and De Robertis, E.M. (2000). BMP-binding modules in chordin: a model for signalling regulation in the extracellular space. Development 127, 821–830.
- Admp1: levels 0-1. ADMP=Anti-Dorsalizing morphogenis protein. Ligand part of the BMP family. ADMP1 is expressed on the ventral side (activated by Smad2), but repressed on the dorsal side (by Smad1) when signal from Bmp2/4 is sufficient (level 2). Morphogen/expander relationship between E=ADMP1 and M=BMP2/4. See Averbukh et al. (2014) for an example between dpp/pentagon. In BMP2/4 KO, ADMP1 cannot compensate. ADMP1 overexpression by RNA injection is only temporary. A strong but non-lasting effect is observed on Alk1/2/3/6. Inna Averbukh, Danny Ben-Zvi, Siddhartha Mishra, Naama Barkai (2014). Scaling morphogen gra
- Goosecoid: levels 0-1. Organizer gene. Transcriptional repressor. Homeobox gene. Angerer, L.M., Oleksyn, D.W., Levine, A.M., Li, X., Klein, W.H., and Angerer, R.C. (2001). Sea urchin goosecoid function links fate specification along the animal-vegetal and oral-aboral embryonic axes. Development 128, 4393–4404. Molina, M.D., de Crozé, N., Haillot, E., and Lepage, T. (2013). Nodal: master and commander of the dorsal–ventral and left–right axes in the sea urchin embryo. Current Opinion in Genetics & Development 23, 445–453.
- FoxA: levels 0-1. FOX=Forkhead Transcription Factor. Important in rendoderm and stomodeum specification. Oliveri, P., Walton, K.D., Davidson, E.H., and McClay, D.R. (2006). Repression of mesodermal fate by foxa, a key endoderm regulator of the sea urchin embryo. Development 133, 4173–4181. Tu, Q., Brown, C.T., Davidson, E.H., and Oliveri, P. (2006). Sea urchin Forkhead gene family: phylogeny and embryonic expression. Dev. Biol. 300, 49–62.
- Brachyury: levels 0-1. Transcription factor, T-box type. Acts during mesoderm specification. Gilbert, S.F. (2014). Developmental biology (Sunderland, MA, USA: Sinauer Associates, Inc., Publishers).
- onecut: symbol Onecut; levels 0-1. Protein containing a cut domain and an homeodomain. Trancriptional regulator. DNA binding by motif recognition. Nguyen, D.N., Rohrbaugh, M., and Lai, Z. (2000). The Drosophila homolog of Onecut homeodomain proteins is a neural-specific transcriptional activator with a potential role in regulating neural differentiation. Mech. Dev. 97, 57–72.
- FGFA: levels 0-1. Member of the FGF family. FGF= Fibroblast Growth Factors. Paracrine factors regulating cell proliferation and differenciation. Involved in the regulation of the morphogenesis of the skeleton. Rottinger, E., Saudemont, A., Duboc, V., Besnardeau, L., McClay, D., and Lepage, T. (2007). FGF signals guide migration of mesenchymal cells, control skeletal morphogenesis and regulate gastrulation during sea urchin development. Development 135, 353–365.
- Repressor_R1: levels 0-1. Unknown Repressor. Allow the indirect induction of brachyury and FoxA by the transcriptional repressor goosecoid. Molina, M.D., de Crozé, N., Haillot, E., and Lepage, T. (2013). Nodal: master and commander of the dorsal–ventral and left–right axes in the sea urchin embryo. Current Opinion in Genetics & Development 23, 445–453.
- Alk1_2_3_6: levels 0-2. ALK= Activin-like Kinases. Type I receptor of BMP ligand like bmp2-4 and amdp1. Have a serine-threonine kinase activity to activate Smad1-8. ALK function (active/inactive) depends on which from Chordin or bmp2-4 gets the upper hand. WT suppose Chordin > bmp2-4. ADMP1 is not sufficient alone to stimulate it. Massagué, J., and Chen, Y.-G. (2000). Controlling TGF-β signaling. Genes & Development 14, 627–644. # Alk is active at level 1 in WT situation, meaning bmp is present at high level or present with admp1. Also, if chordin is present, Alk is activated only of tolloid is degrading chordin. # A
- Smad1_4_5_8: levels 0-2. SMAD=combination of two homologous proteins SMA+MAD. Intracellular component that transduce BMP signalling into the nucleus by being phosphorylated by active Alk receptors. May require several Smad, Co-Smad and Co-factors. Receptor substrate. Transcriptional regulator. Competes for Smad4 with Smad2/3. Massagué, J., and Chen, Y.-G. (2000). Controlling TGF-β signaling. Genes & Development 14, 627–644. #Smad is activated at level 1 in WT, but can reach a level 2 if the upstream cascade is overexpressed. # Smad1_4_5_8 is activated in WT condition at level 2. In this case, it can activate the total
- Tbx2_3: levels 0-1. Codes for T-box proteins that regulate activity of other genes by binding to specific region of DNA. Transcription factor. Tbx2-3 governs EMT=Epithelial-Mesenchymal Transition. Gilbert, S.F. (2014). Developmental biology (Sunderland, MA, USA: Sinauer Associates, Inc., Publishers).
- Smad6: levels 0-1. Co-Smad. required by Smads to regulate transcription inside the nucleus. Massagué, J., and Chen, Y.-G. (2000). Controlling TGF-β signaling. Genes & Development 14, 627–644.
- IrxA: levels 0-1. Cluster of 3 Irx genes. IRX= Iroquoit Gene Family. Encodes homeoproteins. PLays a role in specification of territories and development of patterns. Act via protein-protein interaction Gómez-Skarmeta, J.L., and Modolell, J. (2002). Iroquois genes: genomic organization and function in vertebrate neural development. Current Opinion in Genetics & Development 12, 403–408.
- Admp2: levels 0-1. ADMP=Anti-Dorsalizing morphogenis protein. Ligand part of the BMP family. ADMP2 is expressed both in the border ectoderm (following Wnt signalling, propagating to the dorsal area, activating the dorsal pathway) and dorsally in a positive feedback loop down stream of BMP signalling. (Note: This is unusual, ADMP are in general repressed by BMP signalling). Gaviño, M.A., and Reddien, P.W. (2011). A Bmp/Admp Regulatory Circuit Controls Maintenance and Regeneration of Dorsal-Ventral Polarity in Planarians. Current Biology 21, 294–299.
- Frz: levels 0-1. Frizzled Receptor for Wnt ligands. Activates admp2 gene.
- Glypican5: levels 0-1
- Univin: levels 0-1

Logical rules
- Alk4_5_7: level 1 if Nodal_In = 1 and Lefty_In = 0 and Panda_In = 0 and Univin = 1 or Nodal_In = 2 and Panda_In = 0 and Univin = 1; level 2 if Nodal_In = 3 and Univin = 1; otherwise 0
   inputs: Nodal_In (activates), Lefty_In (inhibits), Panda_In (inhibits), Univin (activates)
- Smad2_3_4: level 1 if Alk4_5_7 = 1 and Smad1_4_5_8 = 0 and Smad6 = 0; level 2 if Alk4_5_7 = 2; otherwise 0
   inputs: Alk4_5_7 (activates), Smad1_4_5_8 (inhibits), Smad6 (inhibits)
- Nodal: level 2 if Smad2_3_4 >= 1; otherwise 0
   inputs: Smad2_3_4 (activates)
- Bmp2_4: level 1 if Smad2_3_4 = 1; level 2 if Smad2_3_4 = 2; otherwise 0
   inputs: Smad2_3_4 (activates)
- Lefty: level 1 if Smad2_3_4 >= 1; otherwise 0
   inputs: Smad2_3_4 (activates)
- Chordin: level 1 if Smad2_3_4 >= 1; otherwise 0
   inputs: Smad2_3_4 (activates)
- Admp1: level 1 if Smad2_3_4 >= 1 and Smad1_4_5_8 = 0; otherwise 0
   inputs: Smad2_3_4 (activates), Smad1_4_5_8 (inhibits)
- Goosecoid: level 1 if Smad2_3_4 >= 1; otherwise 0
   inputs: Smad2_3_4 (activates)
- FoxA: level 1 if FoxA = 0 and Brachyury = 1 and Repressor_R1 = 0 or FoxA = 1 and Repressor_R1 = 0; otherwise 0
   inputs: FoxA (activates), Brachyury (activates), Repressor_R1 (inhibits)
- Brachyury: level 1 if FoxA = 0 and Repressor_R1 = 0 or FoxA = 1; otherwise 0
   inputs: FoxA (activates), Repressor_R1 (inhibits)
- onecut: level 1 if Smad2_3_4 = 0 and Goosecoid = 0 and IrxA = 0; otherwise 0
   inputs: Smad2_3_4 (inhibits), Goosecoid (inhibits), IrxA (inhibits)
- FGFA: level 1 if Smad2_3_4 = 0 and Smad1_4_5_8 <= 1; otherwise 0
   inputs: Smad2_3_4 (inhibits), Smad1_4_5_8 (inhibits)
- Repressor_R1: level 1 if Goosecoid = 0; otherwise 0
   inputs: Goosecoid (inhibits)
- Alk1_2_3_6: level 1 if Bmp2_4_In = 0 and Chordin_In = 0 and Admp2_In = 1 or Bmp2_4_In = 0 and Chordin_In = 1 and Tolloid_In = 1 and Admp2_In = 1 or Bmp2_4_In = 1 and Chordin_In = 0 and Admp1_In = 0 and Admp2_In = 1 or Bmp2_4_In = 1 and Chordin_In = 0 and Admp1_In = 1 or Bmp2_4_In = 1 and Chordin_In = 1 and Tolloid_In = 1 and Admp1_In = 0 and Admp2_In = 1 or Bmp2_4_In = 1 and Chordin_In = 1 and Tolloid_In = 1 and Admp1_In = 1; level 2 if Bmp2_4_In = 2 and Chordin_In <= 1; otherwise 0
   inputs: Bmp2_4_In (activates), Chordin_In (inhibits), Tolloid_In (activates), Admp1_In (activates), Admp2_In (activates)
- Smad1_4_5_8: level 1 if Smad2_3_4 = 2 and Alk1_2_3_6 = 2; level 2 if Smad2_3_4 = 0 and Alk1_2_3_6 >= 1 or Smad2_3_4 = 1 and Alk1_2_3_6 = 2; otherwise 0
   inputs: Smad2_3_4 (inhibits), Alk1_2_3_6 (activates)
- Tbx2_3: level 1 if Smad1_4_5_8 = 2; otherwise 0
   inputs: Smad1_4_5_8 (activates)
- Smad6: level 1 if Smad1_4_5_8 <= 1 and Tbx2_3 = 1 or Smad1_4_5_8 = 2; otherwise 0
   inputs: Smad1_4_5_8 (activates), Tbx2_3 (activates)
- IrxA: level 1 if Tbx2_3 = 1; otherwise 0
   inputs: Tbx2_3 (activates)
- Admp2: level 1 if Smad1_4_5_8 <= 1 and Frz = 1 or Smad1_4_5_8 = 2; otherwise 0
   inputs: Smad1_4_5_8 (activates), Frz (activates)
- Frz: level 1 if Wnt_In = 1; otherwise 0
   inputs: Wnt_In (activates)
- Glypican5: level 1 if Smad1_4_5_8 = 2; otherwise 0
   inputs: Smad1_4_5_8 (activates)
- Univin: level 1 if Smad1_4_5_8 <= 1; otherwise 0
   inputs: Smad1_4_5_8 (inhibits)

This is SeaUrchin_model_epilog (SBML model, repository ComputationalSystemsBiology/echinodal_notebook).